Pathway figure: Toll-like receptor signalling pathway coverage
Paper: De novo assembly of the Carcinus maenas transcriptome and characterization of innate immune system pathways. Bas Verbruggen, et al. BMC Genomics. 2015;16(1):458. PMC4469326, Fig. 2
Candidate Homo sapiens genes, from OCR of the figure and alias matching: TLR2, RAC1, TOLLIP, TIRAP, TLR6, FADD, LBP, CD14, TAB2, TRAF6, CD40, CD80, IRAK4, MYD88, IRF7, CTSK, TLR9, IRF3, TRAF3, TLR3

Caption: Toll-like receptor signalling pathway coverage. The Toll-like receptor signalling pathway in the KEGG database. Proteins in the pathway are depicted by boxes while arrows depict signalling routes. Pathway components with homologues in the Carcinus maenas transcriptome are highlighted in pink
